Relations between molecules in a Homo sapiens pathway from INOH.
These relations were computed from reaction records, so a cited paper may support only one of the underlying steps. Where INOH names a whole class, such as kinases, every member is listed, tested or not.

GTP affects ARAF [PMID 7758431, 11399424, 12461567, 15220003, 15221855, 15541651 and 5 more]; BRAF [PMID 1386920, 7758431, 8073291, 8601312, 9560161, 10976102 and 27 more]; RAF1 [PMID 1386920, 1639773, 1708096, 1990291, 1996324, 7758431 and 48 more].
HRAS changes the state of ARAF [PMID 7758431, 11399424, 12461567, 15220003, 15221855, 15541651 and 5 more]; BRAF [PMID 1386920, 7758431, 8073291, 8601312, 9560161, 11278445 and 39 more]; RAF1 [PMID 1386920, 1639773, 1708096, 1990291, 1996324, 7758431 and 49 more].
Each of KRAS, NRAS changes the state of ARAF [PMID 7758431, 11399424, 12461567, 15220003, 15221855, 15541651 and 5 more]; BRAF [PMID 1386920, 7758431, 8073291, 8601312, 9560161, 11278445 and 39 more]; RAF1 [PMID 1386920, 1639773, 1708096, 1990291, 1996324, 7758431 and 45 more].
SOS1 changes the state of HRAS [PMID 1371879, 1377053, 1379346, 1460037, 1532814, 1549362 and 261 more]; KRAS [PMID 1371879, 1377053, 1460037, 1532814, 1569084, 1604323 and 153 more]; NRAS [PMID 1371879, 1377053, 1460037, 1532814, 1569084, 1604323 and 150 more].
SOS2 changes the state of HRAS [PMID 7513258, 7629138, 7731718, 8387483, 8479541, 8490966 and 25 more]; KRAS, NRAS [PMID 10446041, 11399424, 12461567, 15082862, 15110798, 15179030 and 10 more].
Found in complexes with one another: GRB2, SOS1 [PMID 8112292, 9489702, 9716598, 11071869, 11377828, 11777939 and 6 more].
Found in complexes with one another: GRB2, SOS2 [PMID 11377828, 15220003, 15689573, 16621671, 16998536, 17097148 and 1 more].

Genes (9): ARAF, BRAF, GRB2, HRAS, KRAS, NRAS, RAF1, SOS1, SOS2
Small molecules (1): GTP

Pathway: Raf activation signaling (through Grb2 and Sos) ( JAK-STAT pathway and regulation pathway Diagram )